HPV E6 to p21-cell cycle G1/S
KEGG network element N00358, Homo sapiens
Type: Pathogen

[Definition]
(E6+UBE3A) -| TP53

[Steps]
1. (E6+UBE3A) (Alphapapillomavirus protein E6+UBE3A) inhibits TP53.

[Perturbants]
* K21807 (E6)  E6; HPV protein E6

[Genes]
* UBE3A; ubiquitin protein ligase E3A (GeneID 7337)
* TP53; tumor protein p53 (GeneID 7157)

[Network maps]
* Human papillomavirus (HPV) (nt06166)

[Pathways]
* Human papillomavirus infection (hsa05165)

[Diseases]
* Cervical cancer (H00030)

[References]
* Munger K. The role of human papillomaviruses in human cancers. Front Biosci 7:d641-9 (2002) doi:10.2741/a800
* Chocolatewala NM and Chaturvedi P. Role of human papilloma virus in the oral carcinogenesis: an Indian perspective. J Cancer Res Ther 5:71-7 (2009) doi:10.4103/0973-1482.52788
* Moody CA and Laimins LA. Human papillomavirus oncoproteins: pathways to transformation. Nat Rev Cancer 10:550-60 (2010) doi:10.1038/nrc2886
